Organism: Ehrlichia chaffeensis (strain ATCC CRL-10679 / Arkansas)

Member: Phosphate acyltransferase, gene plsX (ECH_0447), UniProt Q2GH18, EC 2.3.1.274
  a fatty acyl-[ACP] + phosphate = an acyl phosphate + holo-[ACP] [RHEA:42292]
  Location: Cytoplasm
  Function: Catalyzes the reversible formation of acyl-phosphate (acyl-PO(4)) from acyl-[acyl-carrier-protein] (acyl-ACP). This enzyme utilizes acyl-ACP as fatty acyl donor, but not acyl-CoA.
  Evidence for the pathway: by sequence model
Member: Glycerol-3-phosphate acyltransferase, gene plsY (ECH_0027), UniProt Q2GI73, EC 2.3.1.275
  an acyl phosphate + sn-glycerol 3-phosphate = a 1-acyl-sn-glycero-3-phosphate + phosphate [RHEA:34075]
  Location: Cell inner membrane; Multi-pass membrane protein
  Evidence for the pathway: by sequence model

Pathway: phospholipid metabolism (lipid metabolism) in Ehrlichia chaffeensis (strain ATCC CRL-10679 / Arkansas).
